Candidate Homo sapiens genes, from OCR of the figure and alias matching: MPO, TFPI, TF

Caption: Immunohaemostasis and infection. During infection, bacteria trigger platelet activation via PF4 and TLRs and can initiate neutrophil extracellular traps (NETs) release by neutrophils after chromatin decondensation and nuclear membrane disruption. Negatively charged DNA, decorated with histones, myeloperoxidase (MPO) and neutrophil elastase (NE), is a potent inducer of FXII auto-activation as well as polyphosphates (polyP150–200) released by bacteria. Both are “contact” activators, i.e. a negatively charged surface able to link and induce a conformational change in FXII that auto-activates FXII in α-FXIIa in the presence of Zn2+. Then α-FXIIa converts PK to kallikrein (KAL) that enables a reciprocal hetero-activation of α-FXII, leading to large amount of β-FXIIa and thereafter platelet GPIb-bound FXI activation. Large amount of FXIIa generated is able to convert platelet-bound FXI into FXIa involved in thrombin generation and fibrin generation. Interestingly, neutrophil elastase (NE) released with NETs is also able to enhance platelet adhesion and activation (inactivation of ADAMTS13) and coagulation with inhibition of tissue factor pathway inhibitor (prolonged tissue factor-induced initiation) and thrombomodulin (impaired activation of protein C). Moreover, polyP150–200 enhances activation of platelet-bound FXI by FXIIa and can be incorporated in the fibrin network, reinforcing its structure. On the other hand the kallikrein/kinin system (KKS) is also triggered. FXIIa and KAL convert high molecular weight kininogen (HK) in biologically active bradykinin (BK). BK is not involved in thrombin generation, but mainly in inflammatory response via two G-coupled receptors, B1R and B2R. BK results in increased vascular permeability, vasodilation (mediated by both PGI2 and nitric oxide after iNOS induction), oedema formation and ultimately hypotension
Paper: Immunohaemostasis: a new view on haemostasis during sepsis. Xavier Delabranche, et al. Ann Intensive Care. 2017;7:117. PMC5712298, F1
Pathway figure: Immunohaemostasis and infection
